Pathway figure: Signaling network in neurons Schematic overview of signaling pathway modules in neuronal cells (redrawn from Bhalla [82])
Paper: Mathematical modeling of intracellular signaling pathways. Edda Klipp, et al. BMC Neurosci. 2006;7(Suppl 1):S10-S10. PMC1775040, Figure 6

Caption: Signaling network in neurons Schematic overview of signaling pathway modules in neuronal cells (redrawn from Bhalla [82]). Abbreviations: RTK: receptor tyrosine kinase; mGluR: metabotropic glutamate recptor; GPCR: G-protein coupled receptor; NMDAR: N-methyl D-aspartate Receptor; Gq: G-protein type q; Gsα: G-protein type s; PLCβ: phospholipase C β; PLCγ: phospholipase C γ; IP3: inositol trisphosphate; DAG: diacylglycerol; Sos/GEF: Son of Sevenless/guanine nucleotide exchange factor; Ca2+ : Calcium; PKC: protein kinase C; AC: adenylyl cyclase; PDE: phosphodiesterase; CaM: calmodulin; CaMKII: calcium calmodulin kinase type II; cAMP: cyclic adenosine monophosphate; CaN: calcineurin; AA: arachidonic acid; PLA2: phospholipase A2; MAPK: mitogen activated protein kinase; MKP-1: MAP-Kinase phosphatase type 1; PKA: protein kinase A; PP1: protein phosphatase type 1.
